SOX17 (SRY (sex determining region Y)-box 17)
Signalling relations curated in SPIKE. Organism: Homo sapiens.

- Downstream: SOX17 inhibits (-) LEF/TCF-BETA CATENIN by physical interaction, acting on TCF7L2 [Sinner 2007, PMID 17875931]